6-Phosphoglc-3-Phosphoglc-Amylopectins (cpd22189) in ModelSEED biochemistry

Synonyms: a 6-phosphogluco-3-phosphogluco-amylopectin

MetaCyc 6-Phosphoglc-3-Phosphoglc-Amylopectins

Formed in:
- H2O + ATP + 6-Phosphogluco-Amylopectins <=> Phosphate + AMP + 6-Phosphoglc-3-Phosphoglc-Amylopectins (rxn22526, EC 2.7.9.5)
Consumed in:
- H2O + 6-Phosphoglc-3-Phosphoglc-Amylopectins <=> Phosphate + CPD-13198 (rxn22738, EC 3.1.3.-)